Glycan: (GlcNAc)2 (Man)5 (Asn)1
KEGG glycan G12061

[Properties]
  Mass: 1217.1 (Asn)
  Composition: (GlcNAc)2 (Man)5 (Asn)1

[Cross-references]
  CCSD
  GlyTouCan: G03652TR
  JCGGDB: JCGG-STR026769
